MNXR193405: long-chain-acyl-CoA dehydrogenase

Reaction: a long-chain 2-methyl fatty acyl-CoA + an oxidized electron-transfer flavoprotein = a long-chain (2E)-2-methyl-2-enoyl-CoA + a reduced electron-transfer flavoprotein
Not balanced or not checked.
Compounds:
- a long-chain 2-methyl fatty acyl-CoA (MNXM1134477; metacycM:Long-Chain-2-Me-Fatty-Acyl-CoA), C35H57N7O17P3S*, charge -4, SMILES [*]CCCCCCCCCCCC(C)C(=O)SCCNC(=O)CCNC(=O)[C@H](O)C(C)(C)COP(=O)([O-])OP(=O)([O-])OC[C@H]1O[C@@H](N2C=NC3=C2N=CN=C3N)[C@H](O)[C@@H]1OP(=O)([O-])[O-]
- an oxidized electron-transfer flavoprotein (MNXM53428; metacycM:ETF-Oxidized), C13H10N4O2*, charge -1, SMILES [*]CN1C2=CC(C)=C(C)C=C2N=C2C(=O)[N-]C(=O)N=C21
- a long-chain (2E)-2-methyl-2-enoyl-CoA (MNXM1134478; metacycM:Long-Chain-2-Methyl-2E-enoyl-CoA), C35H55N7O17P3S*, charge -4, SMILES [*]CCCCCCCCCC/C=C(\C)C(=O)SCCNC(=O)CCNC(=O)[C@H](O)C(C)(C)COP(=O)([O-])OP(=O)([O-])OC[C@H]1O[C@@H](N2C=NC3=C2N=CN=C3N)[C@H](O)[C@@H]1OP(=O)([O-])[O-]
- a reduced electron-transfer flavoprotein (MNXM2229; metacycM:ETF-Reduced), C13H13N4O2*, charge 0, SMILES [*]CN1C2=C(C=C(C)C(C)=C2)NC2=C1NC(=O)NC2=O
EC numbers: 1.3.8.8 (long-chain-acyl-CoA dehydrogenase)

The same reaction in each source database:
- MetaCyc RXN-21776: a long-chain 2-methyl fatty acyl-CoA + an oxidized electron-transfer flavoprotein + H+ => a long-chain (2E)-2-methyl-2-enoyl-CoA + a reduced electron-transfer flavoprotein
